TPRKB (TP53RK binding protein)
Signalling relations curated in SPIKE. Organism: Homo sapiens.

Interacts with: TP53RK (Y2H) [PMID 16189514, 17145710]